Curated model of A. baumannii ATCC 19606 (BioModels MODEL2406250008): Benzoxazinoid biosynthesis
Organism: Acinetobacter baumannii ATCC 19606 = CIP 70.34 = JCM 6841
1 reaction and 1 gene.

1. (1S,2R)-1-C-(indol-3-yl)glycerol 3-phosphate D-glyceraldehyde-3-phosphate-lyase (R02340), EC 4.1.2.8, 4.2.1.20
   Indole + D-Glyceraldehyde 3-phosphate ⇌ Indoleglycerol phosphate  (cytoplasm)
   Genes: PROKKA_01723